Adenosylcobalamin biosynthesis in Brucella suis biovar 1 (strain 1330)

Class: Cofactor biosynthesis

Member: Cobalamin biosynthesis protein CobD, gene cobD (BR1294), UniProt Q8G022
  Location: Cell membrane; Multi-pass membrane protein
  Function: Converts cobyric acid to cobinamide by the addition of aminopropanol on the F carboxylic group.
  Evidence for the pathway: by sequence model
Member: Cobyric acid synthase, gene cobQ (BR1311), UniProt Q8G005
  Function: Catalyzes amidations at positions B, D, E, and G on adenosylcobyrinic A,C-diamide. NH(2) groups are provided by glutamine, and one molecule of ATP is hydrogenolyzed for each amidation.
  Evidence for the pathway: by sequence model

Sub-pathway: cob(II)yrinate a,c-diamide from precorrin-2 (aerobic route)
Step 9 of 10: Hydrogenobyrinate a,c-diamide synthase, gene cobB (BR1296), UniProt Q8G020, EC 6.3.5.9
  hydrogenobyrinate + 2 L-glutamine + 2 ATP + 2 H2O = hydrogenobyrinate a,c-diamide + 2 L-glutamate + 2 ADP + 2 phosphate + 2 H(+) [RHEA:12544]
  Cofactors: Mg(2+)
  Evidence for the pathway: by sequence model

Sub-pathway: cob(II)yrinate a,c-diamide from sirohydrochlorin (anaerobic route)
Step 6 of 10: Cobalt-precorrin-5B C(1)-methyltransferase, gene cbiD (BR1298), UniProt Q8G018, EC 2.1.1.195
  Co-precorrin-5B + S-adenosyl-L-methionine = Co-precorrin-6A + S-adenosyl-L-homocysteine [RHEA:26285]
  Function: Catalyzes the methylation of C-1 in cobalt-precorrin-5B to form cobalt-precorrin-6A.
  Evidence for the pathway: by sequence model

Sub-pathway: adenosylcobalamin from cob(II)yrinate a,c-diamide
Step 7 of 7: Adenosylcobinamide-GDP ribazoletransferase, gene cobS (BR0866), UniProt Q8G156, EC 2.7.8.26
  alpha-ribazole + adenosylcob(III)inamide-GDP = adenosylcob(III)alamin + GMP + H(+) [RHEA:16049]
  alpha-ribazole 5'-phosphate + adenosylcob(III)inamide-GDP = adenosylcob(III)alamin 5'-phosphate + GMP + H(+) [RHEA:23560]
  Cofactors: Mg(2+)
  Location: Cell inner membrane; Multi-pass membrane protein
  Evidence for the pathway: by sequence model
